nitric oxide biosynthesis III (bacteria) (MetaCyc pathway)

2 reactions in ModelSEED biochemistry, ordered through shared intermediates.

1. 2 O2 + 2 L-Arginine + 4 H+ + 2 Reduced-flavodoxins <=> 2 H2O + 2 L-hydroxyarginine + 2 Oxidized-flavodoxins
  unnamed reaction, rxn46336
2. 2 O2 + 2 L-hydroxyarginine + Reduced-flavodoxins <=> 2 H2O + 2 Citrulline + 2 NO + Oxidized-flavodoxins
  unnamed reaction, rxn42900

Classes: Nitric Oxide Biosynthesis; Metabolic Regulator Biosynthesis